Organism: Homo sapiens
Source: MitoCarta3.0 (Rath et al. 2021, PMID:33174596)

Heme-containing proteins (13):
CYB5B, CYC1, CYCS, CYP11A1, CYP11B1, CYP11B2, CYP24A1, CYP27A1, CYP27B1, MT-CO1, MT-CYB, SDHC, SDHD

Fe-S-containing proteins (31):
ABAT ACO2 AIFM3 BOLA1 BOLA3 CISD1 CISD3 DNA2 ETFDH FDX1 FDX2 FECH GLRX2 GLRX5 ISCA1 ISCA2 ISCU LIAS NDUFS1 NDUFS2 NDUFS7 NDUFS8 NDUFV1 NDUFV2 NFS1
NFU1 NTHL1 NUBPL RSAD1 SDHB UQCRFS1

Coenzyme Q metabolism (13):
- COQ2 (coenzyme Q2, polyprenyltransferase)
- COQ10B (coenzyme Q10B)
- COQ3 (coenzyme Q3, methyltransferase)
- COQ10A (coenzyme Q10A)
- PDSS2 (decaprenyl diphosphate synthase subunit 2)
- COQ4 (coenzyme Q4)
- COQ8B (coenzyme Q8B)
- PDSS1 (decaprenyl diphosphate synthase subunit 1)
- COQ6 (coenzyme Q6, monooxygenase)
- COQ8A (coenzyme Q8A)
- COQ9 (coenzyme Q9)
- COQ7 (coenzyme Q7, hydroxylase)
- COQ5 (coenzyme Q5, methyltransferase)

Fe-S cluster biosynthesis (23):
ABCB7, BOLA1, BOLA3, CISD1, CISD3, FDX1, FDX2, FDXR, FXN, GLRX5, GRPEL1, GRPEL2, HSCB, HSPA9, IBA57, ISCA1, ISCA2, ISCU, LYRM4, NDUFAB1, NFS1, NFU1, NUBPL

Copper metabolism (7):
- SLC25A3 (solute carrier family 25 member 3)
- COX17 (cytochrome c oxidase copper chaperone COX17)
- COX19 (cytochrome c oxidase assembly factor COX19)
- CHCHD7 (coiled-coil-helix-coiled-coil-helix domain containing 7)
- SCO2 (synthesis of cytochrome C oxidase 2)
- COX11 (cytochrome c oxidase copper chaperone COX11)
- SCO1 (synthesis of cytochrome C oxidase 1)

Heme synthesis processing (16):
COX15, FDX2, HCCS, ABCB10, FECH, COX10, FDX1, ABCB6, PPOX, CPOX, SLC25A38, ALAS2, FDXR, ABCB7, FABP1, ALAS1

Carnitine synthesis transport (6):
CPT1A, CPT1B, CPT1C, CPT2, SLC25A20, TMLHE

Carnitine shuttle (5):
- CPT1C (carnitine palmitoyltransferase 1C)
- SLC25A20 (solute carrier family 25 member 20)
- CPT2 (carnitine palmitoyltransferase 2)
- CPT1A (carnitine palmitoyltransferase 1A)
- CPT1B (carnitine palmitoyltransferase 1B)

Coenzyme A metabolism (5):
COASY, NUDT19, NUDT8, PANK2, SLC25A42

Molybdenum cofactor synthesis proteins (5):
MTARC1 MOCS1 MTARC2 SUOX ABCB7

NAD biosynthesis metabolism (14):
- NNT (nicotinamide nucleotide transhydrogenase)
- SIRT4 (sirtuin 4)
- SLC25A52 (solute carrier family 25 member 52)
- KMO (kynurenine 3-monooxygenase)
- NADK2 (NAD kinase 2, mitochondrial)
- NAXE (NAD(P)HX epimerase)
- NUDT13 (nudix hydrolase 13)
- NOCT (nocturnin)
- KYAT3 (kynurenine aminotransferase 3)
- SIRT3 (sirtuin 3)
- NAXD (NAD(P)HX dehydratase)
- SLC25A51 (solute carrier family 25 member 51)
- SIRT5 (sirtuin 5)
- NMNAT3 (nicotinamide nucleotide adenylyltransferase 3)

Tetrahydrobiopterin synthesis (3):
PCBD2, QDPR, SPR

Iron homeostasis (5):
- FTH1 (ferritin heavy chain 1)
- FTMT (ferritin mitochondrial)
- MIMS2 (mitochondrial inner membrane structural 2)
- SLC25A28 (solute carrier family 25 member 28)
- SLC25A37 (solute carrier family 25 member 37)

Mitochondrial pathway: Metals and cofactors
Parent terms: is a Metabolism
Child terms with annotated genes: Heme-containing proteins (13); Fe-S-containing proteins (31); Coenzyme Q metabolism (13); Fe-S cluster biosynthesis (23); Copper metabolism (7); Heme synthesis and processing (16); Carnitine synthesis and transport (6); Carnitine shuttle (5); Coenzyme A metabolism (5); Molybdenum cofactor synthesis and proteins (5); NAD biosynthesis and metabolism (14); Tetrahydrobiopterin synthesis (3); Iron homeostasis (5)
